A KEGG ortholog group

## Functional classification
* KEGG Orthology (KO) > Brite Hierarchies > Protein families: genetic information processing > Ribosome biogenesis
* Ribosome biogenesis > Prokaryotic type > Other maturation factors

This ortholog is RNA-binding protein.
KEGG ortholog K07574
Symbol: yhbY

## Genes in model organisms
* Arabidopsis thaliana (thale cress): AT4G39040
* Escherichia coli K-12 MG1655: yhbY
* Bacillus subtilis subsp. subtilis 168: yqeI
* Pseudomonas aeruginosa PAO1: PA4753

## Cross-references
* COG: COG1534

## References
* Jiang M et al. The Escherichia coli GTPase CgtAE is involved in late steps of large ribosome assembly. J Bacteriol 188:6757-70 (2006) PMID:16980477
* Jiang M et al. Identification of novel Escherichia coli ribosome-associated proteins using isobaric tags and multidimensional protein identification techniques. J Bacteriol 189:3434-44 (2007) PMID:17337586
